Organism: Pseudomonas aeruginosa PAO1
Location: Extracellular
General function: protein secretion by the type II secretion system, protein transport by the Sec complex, interaction with host via protein secreted by type II secretion system
Specific function: chitin binding

Protein: chitin-binding protein CbpD precursor (cbpD, PA0852)